MNXR193576: reaction in the MetaNetX namespace

Reaction: acetyl-CoA (MNXM1104266) + alpha-D-Gal-(1->6)-alpha-D-Gal-(1->4)-[beta-D-Glc-(1->3)]-alpha-D-GalNAc-(1->3)-alpha-D-GalNAc-diphospho-ditrans,octacis-undecaprenol (MNXM1132656) = alpha-D-Gal-(1->6)-alpha-D-Gal-(1->4)-[beta-D-Glc-(1->3)]-alpha-D-GalNAc-(1->3)-6-O-acetyl-alpha-D-GalNAc-diphospho-ditrans,octacis-undecaprenol (MNXM1132658) + CoA (MNXM727276)
Mass and charge balanced.
Compounds:
- acetyl-CoA (MNXM1104266; chebi:57288), C23H34N7O17P3S, charge -4, SMILES CC(=O)SCCNC(=O)CCNC(=O)[C@H](O)C(C)(C)COP(=O)([O-])OP(=O)([O-])OC[C@H]1O[C@@H](N2C=NC3=C2N=CN=C3N)[C@H](O)[C@@H]1OP(=O)([O-])[O-]
- alpha-D-Gal-(1->6)-alpha-D-Gal-(1->4)-[beta-D-Glc-(1->3)]-alpha-D-GalNAc-(1->3)-alpha-D-GalNAc-diphospho-ditrans,octacis-undecaprenol (MNXM1132656; metacycM:CPD-23940), C89H146N2O32P2, charge -2, SMILES CC(=O)N[C@H]1[C@@H](O[C@H]2[C@@H](O)[C@@H](CO)O[C@H](OP(=O)([O-])OP(=O)([O-])OC/C=C(/C)CC/C=C(/C)CC/C=C(/C)CC/C=C(/C)CC/C=C(/C)CC/C=C(/C)CC/C=C(/C)CC/C=C(/C)CC/C=C(\C)CC/C=C(\C)CCC=C(C)C)[C@@H]2NC(C)=O)O[C@H](CO)[C@H](O[C@H]2O[C@H](CO[C@H]3O[C@H](CO)[C@H](O)[C@H](O)[C@H]3O)[C@H](O)[C@H](O)[C@H]2O)[C@@H]1O[C@@H]1O[C@H](CO)[C@@H](O)[C@H](O)[C@H]1O
- alpha-D-Gal-(1->6)-alpha-D-Gal-(1->4)-[beta-D-Glc-(1->3)]-alpha-D-GalNAc-(1->3)-6-O-acetyl-alpha-D-GalNAc-diphospho-ditrans,octacis-undecaprenol (MNXM1132658; metacycM:CPD-23942), C91H148N2O33P2, charge -2, SMILES CC(=O)N[C@H]1[C@@H](O[C@H]2[C@@H](O)[C@@H](COC(C)=O)O[C@H](OP(=O)([O-])OP(=O)([O-])OC/C=C(/C)CC/C=C(/C)CC/C=C(/C)CC/C=C(/C)CC/C=C(/C)CC/C=C(/C)CC/C=C(/C)CC/C=C(/C)CC/C=C(\C)CC/C=C(\C)CCC=C(C)C)[C@@H]2NC(C)=O)O[C@H](CO)[C@H](O[C@H]2O[C@H](CO[C@H]3O[C@H](CO)[C@H](O)[C@H](O)[C@H]3O)[C@H](O)[C@H](O)[C@H]2O)[C@@H]1O[C@@H]1O[C@H](CO)[C@@H](O)[C@H](O)[C@H]1O
- CoA (MNXM727276; chebi:57287), C21H32N7O16P3S, charge -4, SMILES CC(C)(COP(=O)([O-])OP(=O)([O-])OC[C@H]1O[C@@H](N2C=NC3=C2N=CN=C3N)[C@H](O)[C@@H]1OP(=O)([O-])[O-])[C@@H](O)C(=O)NCCC(=O)NCCS
EC numbers: 2.3.1

The same reaction in each source database:
- MetaCyc RXN-21970: acetyl-CoA + alpha-D-Gal-(1->6)-alpha-D-Gal-(1->4)-[beta-D-Glc-(1->3)]-alpha-D-GalNAc-(1->3)-alpha-D-GalNAc-diphospho-ditrans,octacis-undecaprenol => coenzyme A + alpha-D-Gal-(1->6)-alpha-D-Gal-(1->4)-[beta-D-Glc-(1->3)]-alpha-D-GalNAc-(1->3)-6-O-acetyl-alpha-D-GalNAc-diphospho-ditrans,octacis-undecaprenol
